MIR1972-1 (Homo sapiens): relations recorded in Comparative Toxicogenomics Database

MIR1972-1 is affected by Lactic Acid [PMID 30851411]; sporidesmin A [PMID 28193462].